Glutamic acid decarboxylase 2
Class: enzyme
Family: Decarboxylases; GABA turnover
Genes: human GAD2; mouse Gad2; rat Gad2

Ligands:
1. s-allylglycine (inhibitor, inhibition, selective; human)